Curated chemical-gene interactions, Comparative Toxicogenomics Database
Organism: Mus musculus

The compound results in decreased activity of protein:
- Hmox1 (PMID 19667931)
- Hmox2 (PMID 21448202)

Interactions in context:
- [the compound inhibits the reaction [Curcumin inhibits the reaction [Lipopolysaccharides results in increased expression of ICAM1 protein]]] which results in increased expression of HMOX1 protein (PMID 17973899)
- [the compound results in decreased activity of HMOX1 protein] inhibits the reaction [N-bromotaurine results in decreased abundance of Dinoprostone] (PMID 18157587)
- [the compound results in decreased activity of HMOX1 protein] inhibits the reaction [N-chlorotaurine results in decreased abundance of Dinoprostone] (PMID 18157587)
- the compound inhibits the reaction [Curcumin inhibits the reaction [Lipopolysaccharides results in increased expression of ICAM1 protein]] (PMID 17973899)
- the compound inhibits the reaction [MAPK9 protein inhibits the reaction [Lipopolysaccharides results in decreased expression of TNF protein]] (PMID 19667931)
- the compound inhibits the reaction [Curcumin inhibits the reaction [Lipopolysaccharides results in increased activity of MPO protein]] (PMID 17973899)

Compound: chromium mesoporphyrin (MeSH C427471)
